aspartate biosynthesis
GO-CAM causal activity model. Organism: Saccharomyces cerevisiae S288C.
Gene products: AAT1, AAT2, PYC1, PYC2

Activities:
1. pyruvate carboxylase activity, enabled by PYC1 [automatically integrated combinatorial: GO_REF:0000123]
   pyruvate + hydrogencarbonate + ATP(4-) => hydron + oxaloacetate(2-) + hydrogenphosphate + ADP(3-) [GO_REF:0000123]
   occurs in: cytosol [GO_REF:0000123]
   part of: L-aspartate biosynthetic process [GO_REF:0000123]

2. pyruvate carboxylase activity, enabled by PYC2 [automatically integrated combinatorial: GO_REF:0000123]
   hydrogencarbonate + pyruvate + ATP(4-) => oxaloacetate(2-) + ADP(3-) + hydron + hydrogenphosphate [GO_REF:0000123]
   occurs in: cytosol [GO_REF:0000123]
   part of: L-aspartate biosynthetic process [GO_REF:0000123]

3. L-aspartate:2-oxoglutarate transaminase activity, enabled by AAT2 [automatically integrated combinatorial: GO_REF:0000123]
   oxaloacetate(2-) + L-glutamate(1-) => L-aspartate(1-) + 2-oxoglutarate(2-) [GO_REF:0000123]
   occurs in: cytosol [GO_REF:0000123]
   part of: L-aspartate biosynthetic process [GO_REF:0000123]

4. L-aspartate:2-oxoglutarate transaminase activity, enabled by AAT1 [automatically integrated combinatorial: GO_REF:0000123]
   oxaloacetate(2-) + L-glutamate(1-) => 2-oxoglutarate(2-) + L-aspartate(1-) [GO_REF:0000123]
   occurs in: cytosol [GO_REF:0000123]
   part of: L-aspartate biosynthetic process [GO_REF:0000123]